Organism: Saccharomyces cerevisiae S288C
Source: Saccharomyces Genome Database

Targets (71):
- YNCK0019W (tA(AGC)K2), tRNA-Ala: chromatin immunoprecipitation-chip
- RPL19B (YBL027W), 60S ribosomal protein eL19 RPL19B: chromatin immunoprecipitation-chip, cellular response to heat
- BAP2 (YBR068C), branched-chain amino acid permease BAP2: chromatin immunoprecipitation-chip, cellular response to heat
- YBR259W, uncharacterized protein: chromatin immunoprecipitation-chip, cellular response to heat
- PSA1 (YDL055C), mannose-1-phosphate guanylyltransferase: chromatin immunoprecipitation-chip, cellular response to heat
- RDI1 (YDL135C), Rdi1p: chromatin immunoprecipitation-chip, cellular response to heat
- LYS20 (YDL182W), homocitrate synthase LYS20: chromatin immunoprecipitation-chip, cellular response to heat
- CDC34 (YDR054C), SCF E2 ubiquitin-protein ligase catalytic subunit CDC34: chromatin immunoprecipitation-chip
- PST1 (YDR055W), Pst1p: chromatin immunoprecipitation-chip
- SED1 (YDR077W), Sed1p: chromatin immunoprecipitation-chip
- ADK1 (YDR226W), adenylate kinase ADK1: chromatin immunoprecipitation-chip, cellular response to heat
- NKP1 (YDR383C), Nkp1p: chromatin immunoprecipitation-chip, cellular response to heat
- RPS17B (YDR447C), 40S ribosomal protein eS17 RPS17B: chromatin immunoprecipitation-chip, cellular response to heat
- YHP1 (YDR451C), Yhp1p: chromatin immunoprecipitation-chip
- PPN1 (YDR452W), endopolyphosphatase: chromatin immunoprecipitation-chip
- MFA1 (YDR461W), mating pheromone a: microarray RNA expression level
- AGE1 (YDR524C), GTPase-activating protein AGE1: chromatin immunoprecipitation-chip
- YDR524C-B, uncharacterized protein: chromatin immunoprecipitation-chip
- YDR524W-C, uncharacterized protein: chromatin immunoprecipitation-chip
- SNA2 (YDR525W-A), Sna2p: chromatin immunoprecipitation-chip
- RBA50 (YDR527W), Rba50p: chromatin immunoprecipitation-chip
- RPN3 (YER021W), proteasome regulatory particle lid subunit RPN3: chromatin immunoprecipitation-chip, cellular response to heat
- YGR054W, translation initiation factor 2A: chromatin immunoprecipitation-chip, cellular response to heat
- CRH1 (YGR189C), transglycosylase: chromatin immunoprecipitation-chip
- CCH1 (YGR217W), calcium channel protein CCH1: chromatin immunoprecipitation-chip, cellular response to heat
- MRPL9 (YGR220C), mitochondrial 54S ribosomal protein uL3m MRPL9: chromatin immunoprecipitation-chip, cellular response to heat
- SMI1 (YGR229C), Smi1p: chromatin immunoprecipitation-chip, cellular response to heat
- YOR1 (YGR281W), ATP-binding cassette transporter YOR1: chromatin immunoprecipitation-chip, cellular response to heat
- MPC2 (YHR162W), mitochondrial pyruvate carrier: chromatin immunoprecipitation-chip, cellular response to heat
- CDC23 (YHR166C), anaphase promoting complex subunit CDC23: chromatin immunoprecipitation-chip, cellular response to heat
- ROF1 (YHR177W), Rof1p: chromatin immunoprecipitation-chip, cellular response to heat
- FAF1 (YIL019W), Faf1p: chromatin immunoprecipitation-chip, cellular response to heat
- MET30 (YIL046W), ubiquitin-binding SDF ubiquitin ligase complex subunit MET30: chromatin immunoprecipitation-chip, cellular response to heat
- POG1 (YIL122W), Pog1p: chromatin immunoprecipitation-chip
- SMU2 (YIL161W), Smu2p: chromatin immunoprecipitation-chip, cellular response to heat
- SYS1 (YJL004C), Sys1p: chromatin immunoprecipitation-chip, cellular response to heat
- CDC6 (YJL194W), AAA family ATPase CDC6: chromatin immunoprecipitation-chip
- ELO1 (YJL196C), fatty acid elongase ELO1: chromatin immunoprecipitation-chip
- CWP1 (YKL096W), Cwp1p: microarray RNA expression level
- YRA2 (YKL214C), Yra2p: chromatin immunoprecipitation-chip, cellular response to heat
- YKR041W, uncharacterized protein: chromatin immunoprecipitation-chip
- UTH1 (YKR042W), SUN family protein UTH1: chromatin immunoprecipitation-chip
- RRN5 (YLR141W), Rrn5p: chromatin immunoprecipitation-chip, cellular response to heat
- GPN3 (YLR243W), putative signal sequence-binding GTPase GPN3: chromatin immunoprecipitation-chip, cellular response to heat
- YCS4 (YLR272C), condensin subunit YCS4: chromatin immunoprecipitation-chip, cellular response to heat
- NNT1 (YLR285W), S-adenosylmethionine-dependent methyltransferase: chromatin immunoprecipitation-chip, cellular response to heat
- EXG1 (YLR300W), glucan 1,3-beta-glucosidase: chromatin immunoprecipitation-chip
- RPL26A (YLR344W), 60S ribosomal protein uL24 RPL26A: chromatin immunoprecipitation-chip, cellular response to heat
- CVM2 (YML020W), Cvm2p: chromatin immunoprecipitation-chip, cellular response to heat
- TSL1 (YML100W), trehalose 6-phosphate synthase/phosphatase complex subunit: microarray RNA expression level
- ILV2 (YMR108W), acetolactate synthase catalytic subunit: chromatin immunoprecipitation-chip, cellular response to heat
- RPL15B (YMR121C), 60S ribosomal protein eL15 RPL15B: chromatin immunoprecipitation-chip
- NCW1 (YMR122W-A), Ncw1p: chromatin immunoprecipitation-chip
- PKR1 (YMR123W), Pkr1p: chromatin immunoprecipitation-chip
- DFG5 (YMR238W), putative mannan endo-1,6-alpha-mannosidase: chromatin immunoprecipitation-chip, cellular response to heat
- SCW10 (YMR305C), putative family 17 glucosidase: chromatin immunoprecipitation-chip
- FKS3 (YMR306W), putative 1,3-beta-D-glucan synthase: chromatin immunoprecipitation-chip
- YMR315W-A, uncharacterized protein: chromatin immunoprecipitation-chip, cellular response to heat
- PCL1 (YNL289W), Pcl1p: chromatin immunoprecipitation-chip
- CSE2 (YNR010W), Cse2p: chromatin immunoprecipitation-chip, cellular response to heat
- PET494 (YNR045W), Pet494p: chromatin immunoprecipitation-chip, cellular response to heat
- MNT4 (YNR059W), putative alpha-1,3-mannosyltransferase: chromatin immunoprecipitation-chip, cellular response to heat
- CSI2 (YOL007C), Csi2p: chromatin immunoprecipitation-chip
- WSC3 (YOL105C), Wsc3p: chromatin immunoprecipitation-chip, cellular response to heat
- SKM1 (YOL113W), putative serine/threonine protein kinase SKM1: chromatin immunoprecipitation-chip
- PTH4 (YOL114C), Pth4p: chromatin immunoprecipitation-chip
- YVC1 (YOR087W), Yvc1p: chromatin immunoprecipitation-chip, cellular response to heat
- GLN4 (YOR168W), glutamine--tRNA ligase: chromatin immunoprecipitation-chip, cellular response to heat
- VPH1 (YOR270C), H(+)-transporting V0 sector ATPase subunit a: chromatin immunoprecipitation-chip, cellular response to heat
- NOP58 (YOR310C), RNA-processing protein NOP58: chromatin immunoprecipitation-chip, cellular response to heat
- YPR063C, uncharacterized protein: chromatin immunoprecipitation-chip, cellular response to heat

Regulator: ASH1
Regulator gene: YKL185W, DNA-binding transcription repressor ASH1
